Arabidopsis thaliana: enzymatic reactions outside pathways, EC 1.12

Source: AraCyc

Reactions:
- a polysulfide + H2 <=> hydrogen sulfide + a polysulfide (EC 1.12.98.4; RXN-8269)
   enzyme: AT1G15140.1, encoded by AT1G15140.1; evidence: computational
- methanophenazine + H2 <=> dihydromethanophenazine (EC 1.12.98.3; RXN-7733)
   enzyme: NADPH dehydrogenase, encoded by ATCG01070.1
